2-deoxy-D-ribose 1-phosphate degradation in Bacillus cereus (strain AH820)

Class: Carbohydrate degradation

Sub-pathway: D-glyceraldehyde 3-phosphate and acetaldehyde from 2-deoxy-alpha-D-ribose 1-phosphate
Step 1 of 2: Phosphopentomutase, gene deoB (BCAH820_4111), UniProt B7JLU2, EC 5.4.2.7
  2-deoxy-alpha-D-ribose 1-phosphate = 2-deoxy-D-ribose 5-phosphate [RHEA:27658]
  alpha-D-ribose 1-phosphate = D-ribose 5-phosphate [RHEA:18793]
  Cofactors: Mn(2+)
  Location: Cytoplasm
  Function: Isomerase that catalyzes the conversion of deoxy-ribose 1-phosphate (dRib-1-P) and ribose 1-phosphate (Rib-1-P) to deoxy-ribose 5-phosphate (dRib-5-P) and ribose 5-phosphate (Rib-5-P), respectively.
  Evidence for the pathway: by sequence model
Step 2 of 2: Deoxyribose-phosphate aldolase, gene deoC (BCAH820_1927), UniProt B7JJK4, EC 4.1.2.4
  2-deoxy-D-ribose 5-phosphate = D-glyceraldehyde 3-phosphate + acetaldehyde [RHEA:12821]
  Location: Cytoplasm
  Function: Catalyzes a reversible aldol reaction between acetaldehyde and D-glyceraldehyde 3-phosphate to generate 2-deoxy-D-ribose 5-phosphate.
  Evidence for the pathway: by sequence model
